Biosynthesis of capreomycin IA, capreomycin IB, capreomycin IIA, capreomycin IIB in Saccharothrix mutabilis subsp. capreolus

Organism: Saccharothrix mutabilis subsp. capreolus (NCBI taxon 66854)
Biosynthetic class: NRPS, Type I
Locus: EF472579.1
Annotation: completeness unknown, quality questionable.

Compounds
- capreomycin IA: C25H44N14O8, 668.3467 Da; SMILES O=C(N[C@@H](CNC(C[C@H](N)CCCN)=O)C(N/C(C(N[C@@H]([C@H]1CCN=C(N)N1)C(NC[C@H](N)C(N2)=O)=O)=O)=C\NC(N)=O)=O)[C@@H]2CO; bioactivity: antibacterial
- capreomycin IB: C25H44N14O7, 652.3517 Da; SMILES C[C@H]1C(N[C@@H](CNC(C[C@H](N)CCCN)=O)C(N/C(C(N[C@@H]([C@H]2CCN=C(N)N2)C(NC[C@H](N)C(N1)=O)=O)=O)=C\NC(N)=O)=O)=O; bioactivity: antibacterial
- capreomycin IIA: C19H32N12O7, 540.2517 Da; SMILES O=C(N[C@@H](CN)C(N/C(C(N[C@@H]([C@H]1CCN=C(N)N1)C(NC[C@H](N)C(N2)=O)=O)=O)=C\NC(N)=O)=O)[C@@H]2CO; bioactivity: antibacterial
- capreomycin IIB: C19H32N12O6, 524.2568 Da; SMILES C[C@H]1C(=O)N[C@H](C(=O)N/C(=C\NC(=O)N)/C(=O)N[C@H](C(=O)NC[C@@H](C(=O)N1)N)[C@H]2CCN=C(N2)N)CN; bioactivity: antibacterial; database ids pubchem:3034237

Genes, in cluster order
- ABR67762.1 (167 aa, - strand): unknown
- ABR67763.1 (190 aa, + strand): unknown
- ABR67764.1 (246 aa, - strand): unknown
- ABR67765.1 (427 aa, + strand): unknown
- ABR67766.1 (466 aa, - strand): unknown. predicted role: biosynthetic, additional; domain order Condensation_LCL
- ABR67767.1 (200 aa, + strand): unknown
- ABR67768.1 (171 aa, - strand): unknown. predicted role: biosynthetic, additional
- ABR67769.1 (398 aa, - strand): unknown
- ABR67770.1 (404 aa, - strand): unknown
- ABR67771.1 (222 aa, - strand): unknown
- ABR67772.1 (252 aa, - strand): unknown
- ABR67773.1 (248 aa, - strand): unknown
- cmnR (ABR67760.1; 237 aa, - strand): CmnR. predicted role: regulatory
- cmnU (ABR67761.1; 239 aa, - strand): CmnU
- cmnA (ABR67744.1; 2401 aa, + strand): CmnA. predicted role: biosynthetic; domain order AMP-binding - PCP - Condensation_LCL - AMP-binding - PCP - Condensation_LCL
- cmnB (ABR67745.1; 362 aa, + strand): CmnB. predicted role: biosynthetic, additional; domains PALP
- cmnC (ABR67746.1; 338 aa, + strand): CmnC. predicted role: biosynthetic, additional; domains TauD
- cmnD (ABR67747.1; 373 aa, + strand): CmnD. predicted role: biosynthetic, additional; domain order Aminotran_1_2
- cmnE (ABR67748.1; 415 aa, + strand): CmnE. predicted role: transport
- cmnF (ABR67749.1; 1056 aa, + strand): CmnF. predicted role: biosynthetic; domain order AMP-binding - PCP - Condensation_DCL
- cmnG (ABR67750.1; 952 aa, + strand): CmnG. predicted role: biosynthetic; domain order AMP-binding - PCP
- cmnH (ABR67751.1; 248 aa, + strand): CmnH. predicted role: biosynthetic, additional; domain order Thioesterase
- cmnI (ABR67752.1; 548 aa, + strand): CmnI. predicted role: biosynthetic, additional; domain order PCP - Condensation_LCL
- cmnJ (ABR67753.1; 383 aa, + strand): CmnJ. predicted role: biosynthetic, additional; domains Acyl-CoA_dh_N, Acyl-CoA_dh_M, Acyl-CoA_dh_1
- cmnK (ABR67754.1; 332 aa, + strand): CmnK. predicted role: biosynthetic, additional
- cmnL (ABR67755.1; 295 aa, + strand): CmnL. predicted role: biosynthetic, additional
- cmnM (ABR67756.1; 401 aa, + strand): CmnM. predicted role: biosynthetic, additional; domain order Condensation_LCL
- cmnN (ABR67757.1; 62 aa, + strand): CmnN. predicted role: biosynthetic, additional
- cmnO (ABR67758.1; 584 aa, + strand): CmnO. predicted role: biosynthetic; domain order AMP-binding - PCP
- cmnP (ABR67759.1; 448 aa, + strand): CmnP
- ABR67774.1 (278 aa, + strand): unknown
- ABR67775.1 (245 aa, - strand): unknown. predicted role: biosynthetic, additional; domains Glycos_transf_2

Assembly line
Modules named Unk have no recorded position, so they may be out of order or listed twice.
Module Unk01 on cmnA (NRPS type1): adenylation selecting serine, alanine [Structure-based inference; Sequence-based prediction]
Module Unk02 on cmnA (NRPS type1): adenylation selecting 2,3-diaminopropionic acid [Structure-based inference; Sequence-based prediction]
Module Unk03 on cmnF (NRPS type1): adenylation selecting 2,3-diaminopropionic acid [Structure-based inference; Sequence-based prediction]
Module Unk04 on cmnG (NRPS type1): adenylation selecting capreomycidine [Structure-based inference; Sequence-based prediction]
Module Unk05 on cmnO (NRPS type1): adenylation selecting beta-lysine [Structure-based inference; Sequence-based prediction]

References: PMID 17496129